spermidine biosynthesis I (BSUBPOLYAMSYN-PWY)

Organism: Pseudomonas aeruginosa PAO1
Source: PAMDB

Proteins:
Spermidine synthase (speE, PA1687); S-adenosylmethionine decarboxylase proenzyme (speD, PA0654)

Metabolites:
Hydrogen ion; Carbon dioxide; putrescine; spermidine; 5'-Methylthioadenosine; Decarboxy-SAM; S-Adenosylmethionine